Pathway figure: Piezo1 affects the occurrence and development of diseases through multiple signaling pathways
Paper: Pleiotropic physiological functions of Piezo1 in human body and its effect on malignant behavior of tumors. Yihan Zhang, et al. Front Physiol. 2024;15(NA). PMC11058998, F3
Automatic matches of the figure's words to Homo sapiens gene names (unchecked): PIEZO1, NLRP3, MTOR, NDUFA13

Caption: Piezo1 affects the occurrence and development of diseases through multiple signaling pathways. It mainly works through three pathways: YAP signaling pathway, Akt signaling pathway and NF-κB signaling pathway. The three pathways regulate the progression of hepatocellular carcinoma, oral squamous cell carcinoma, prostate cancer, atherosclerosis and other diseases through different mechanisms. Abbreviation: JNK: C-Jun N-terminal kinase; MAPK: Mitogen-activated protein kinases; ERK 1/2: Extracellular signal-regulated kinase 1/2; mTOR: Mammalian target of rapamycin; eNOS: Endothelial nitric oxide synthase; PI3K: Phosphatidylinositol 3-kinase; FAK: Focal adhesion kinase; NLRP3: NOD-like receptor thermal protein domain associated protein 3; HCC: Hepatocellular carcinoma; OSCC: Oral squamous cell carcinoma; PCa: Prostatic carcinoma; PH: Pulmonary hypertension; IDD: Intervertebral disc disease; AS: Atherosclerosis
